Organism: Citrobacter koseri ATCC BAA-895
Source: RegPrecise 3
Regulator type: Transcription factor
Regulation mode: repressor
Size: 26 genes in 11 operons
Method: comparative genomics reconstruction; positions are relative to the first gene's start codon

Regulated operons:
Operon znuC-znuB
  Site: GAAATGTGATATTATAACATTCT at -49 (score 6.7)
  znuC (CKO_01105): high-affinity zinc ABC transporter, ATP-binding protein
  znuB (CKO_01104): high-affinity zinc ABC transporter, membrane component
Operon znuA
  Site: AGAATGTTATAATATCACATTTC at -37 (score 6.6)
  znuA (CKO_01106): high-affinity zinc ABC transporter, substrate-binding protein
Operon rpmE2-rpmJ2
  Site: TTATTGTTACGTTATAACATAAT at -35 (score 5.5)
  rpmE2 (CKO_02696): 50S ribosomal protein L31 paralog
  rpmJ2 (CKO_02695): 50S ribosomal protein L36 paralog
Operon zinT
  Site: GTGATGTTATATTATAACATTCC at -91 (score 6.8)
  zinT (CKO_01827): zinc-binding protein
Operon znuC2-znuB2-znuA2
  Site: TTATTGTTATGTTATAACATTTT at -141 (score 6.1)
  znuC2 (CKO_04054): putative zinc ABC transporter, ATP-binding protein
  znuB2 (CKO_04053): putative zinc ABC transporter, membrane protein
  znuA2 (CKO_04052): putative zinc ABC transporter, substrate-binding protein
Operon znuC2-znuB2-znuA2
  Site: CATTTGTTATGTTATAACGTTAC at -45 (score 5.7)
  znuC2 (CKO_00951): putative zinc ABC transporter, ATP-binding protein
  znuB2 (CKO_00950): putative zinc ABC transporter, membrane protein
  znuA2 (CKO_00949): putative zinc ABC transporter, substrate-binding protein
Operon dksA2-yciA-can2
  Site: TTAATGTTATGTTATAACGTTTC at -49 (score 6.2)
  dksA2 (CKO_00932): DnaK suppressor protein
  yciA (CKO_00933): protein of unknown function DUF198
  can2 (CKO_00934): carbonic anhydrase
Operon omr1-znuX-znuW-znuY
  Site: GATATGTTATGTTATAACATATC at -45 (score 6.3)
  omr1 (CKO_00835): predicted zinc-related TonB-dependent outer membrane transporter
  znuX (CKO_00834): predicted zinc-related ABC transporter, periplasmic binding protein
  znuW (CKO_00833): predicted zinc-related methyltransferase type 12
  znuY (CKO_00832): predicted zinc-related ABC transporter, permease protein
Operon ECA4254-ECA4255-ECA4256
  Site: TAATTGTTATGATATAACATATC at -29 (score 6.1)
  ECA4254 (CKO_00850): predicted zinc-regulated ABC transporter, ATP-binding protein
  ECA4255 (CKO_00851): predicted zinc-regulated ABC transporter, periplasmic-binding protein
  ECA4256 (CKO_00852): predicted zinc-regulated ABC transporter, permease protein
Operon CKO_00947
  Site: GTTATGTTATTTTATAACATCCA at -111 (score 5.8)
  CKO_00947: hypothetical protein
Operon hisI2-hisI2-yciC
  Site: TTATTGTTACGTTATAACATAAC at -25 (score 5.6)
  hisI2 (CKO_00923): phosphoribosyl-AMP cyclohydrolase
  hisI2 (CKO_00924): phosphoribosyl-AMP cyclohydrolase
  yciC (CKO_00925): Putative zinc chaperone, COG0523 family

Regulon: Zur regulon
Biological process: Zinc homeostasis
Effector: Zinc ion, (Zn2+)
Regulator family: FUR
Regulator locus tag: CKO_03867
Regulog: Zur - Enterobacteriales
